m6A modification regulates adipogenesis by influencing key transcription factors, autophagy, apoptosis, and the differentiation of mesenchymal stem cells (MSCs) and mitotic clonal expansion (MCE)
N6-methyladenosine (m6A) methylation in adipose tissue: role, regulation, and therapeutic potential. Quan Liu, et al. Cell Mol Life Sci. 2026 Dec;83(1). PMC13237288, F2

m6A modification regulates adipogenesis by influencing key transcription factors, autophagy, apoptosis, and the differentiation of mesenchymal stem cells (MSCs) and mitotic clonal expansion (MCE). This schematic summarizes the multi-layered control of adipocyte differentiation by m6A modification. m6A exerts bidirectional regulation over the master adipogenic transcription factors PPARγ and C/EBPα through the dynamic actions of methyltransferases (METTL3/METTL14), demethylases (FTO/ALKBH5), and reader proteins (YTHDF2/IGF2BP2). It promotes pro-adipogenic signaling by enhancing JAK-STAT activity and suppressing the inhibitory WNT/β-catenin pathway. Additionally, m6A modification regulates cellular homeostasis to promote differentiation primarily by suppressing autophagy and mitochondrial apoptosis, though certain reader proteins may induce apoptosis. Notably, the plant-derived Hinokiflavone (HF) binds specifically to IGF2BP2 and mediates m6A-dependent adipocyte apoptosis. During early commitment and mitotic clonal expansion, m6A facilitates the process by stabilizing mRNAs encoding cell cycle regulators and key differentiation factors. Figure created with BioRender.com

Candidate Homo sapiens genes, from OCR of the figure and alias matching: FTO, YTHDF2, LINC00278, JAK1, CCND1, MTCH2, YTHDF1, EBP, TRAF4, METTL14, ALKBH5, ESR1, STAT3, JAK2, CDK2
